YALI0_B21582g regulon (part 1 of 2)
Yarrowia lipolytica CLIB122, YEASTRACT+

Systematic name: YALI0_B21582g
Targets: 2141 genes: 1 with DNA binding evidence, 2141 with expression evidence, 1 with both
Sign: positive means that the factor raises the gene's expression

LacZ Expression - promoter carrying STRE mutations (direct evidence; PMID 31321487). Strain PO1a. Condition: YNDC7 medium. Genes positively regulated (1):
YALI0_B21582g

RT-PCR - wt vs TF mutant (indirect evidence; PMID 29055818). Strain ACA-DC 50109. Condition: Cells grown in lipid production medium (5% glucose, 0.05% yeast extract, 0.05% casein, 0.7% KH2PO4, 0.25% Na2HPO4, 0.15% MgSO4.7H2O, 0.015% CaCl2, 0.015% FeCl3.6H2O, 0.002% ZnSO4.7H2O and 0.006% MnSO4.H2O) at 28.C for 60 h. Genes negatively regulated (10):
YALI0_A21307g, YALI0_C11165g, YALI0_D04873g, YALI0_D19558g, YALI0_E18788g, YALI0_E22286g, YALI0_E24167g, YALI0_E26125g, YALI0_E33891g, YALI0_F09053g

RT-PCR - wt vs TF mutant (indirect evidence; PMID 29055818). Strain ACA-DC 50109. Condition: Cells grown in lipid production medium (5% glucose, 0.05% yeast extract, 0.05% casein, 0.7% KH2PO4, 0.25% Na2HPO4, 0.15% MgSO4.7H2O, 0.015% CaCl2, 0.015% FeCl3.6H2O, 0.002% ZnSO4.7H2O and 0.006% MnSO4.H2O) at 28.C for 60 h. Genes positively regulated (10):
YALI0_B00748g, YALI0_C04026g, YALI0_C08547g, YALI0_C22594g, YALI0_D00154g, YALI0_D17622g, YALI0_E25443g, YALI0_F09944g, YALI0_F25773g, YALI0_F28193g

lacZ - wt vs TF overexpression (indirect evidence; PMID 31321487). Strain PO1a. Condition: YNDC7 medium. Genes positively regulated (12):
YALI0_A00176g, YALI0_A08360g, YALI0_B09955g, YALI0_C15268g, YALI0_C19558g, YALI0_C23452g, YALI0_C23518g, YALI0_D09185g, YALI0_D12100g, YALI0_E18722g, YALI0_F07535g, YALI0_F25839g

LacZ Expression - WT vs TF deletion mutant (indirect evidence; PMID 31321487). Strain PO1a. Condition: YNDC7 medium. Genes positively regulated (1):
YALI0_B21582g

Promoter lacZ. PO1a (wt) vs mhy1 deletion mutant (indirect evidence; PMID 34011684). Strain Ylmhy1 deletion mutant (Po1a background). Condition: YNBG medium supplemented with uracil and buffered at pH 7.5. Genes positively regulated (7):
YALI0_A00176g, YALI0_C11165g, YALI0_C23452g, YALI0_D04851g, YALI0_D09185g, YALI0_E01210g, YALI0_F19030g

Promoter lacZ. PO1a (wt) vs mhy1 deletion mutant (indirect evidence; PMID 34011684). Strain Ylmhy1 deletion mutant (Po1a background). Condition: YNBG medium supplemented with uracil and buffered at pH 7.5. Genes negatively regulated (1):
YALI0_E22286g

RNA-seq - wt vs TF mutant (indirect evidence; PMID 29055818). Strain ACA-DC 50109. Condition: Cells grown in lipid production medium (5% glucose, 0.05% yeast extract, 0.05% casein, 0.7% KH2PO4, 0.25% Na2HPO4, 0.15% MgSO4.7H2O, 0.015% CaCl2, 0.015% FeCl3.6H2O, 0.002% ZnSO4.7H2O and 0.006% MnSO4.H2O) at 28.C for 60 h. Genes positively regulated (810):
YALI0_A00198g, YALI0_A00212g, YALI0_A00374g, YALI0_A00528g, YALI0_A00847g, YALI0_A00869g, YALI0_A00935g, YALI0_A00957g, YALI0_A01133g, YALI0_A01265g, YALI0_A01441g, YALI0_A01716g, YALI0_A02332g, YALI0_A02409g, YALI0_A02416g, YALI0_A02423g, YALI0_A02475g, YALI0_A02607g, YALI0_A02673g, YALI0_A02783g, YALI0_A02871g, YALI0_A02893g, YALI0_A03091g, YALI0_A03113g, YALI0_A03135g,
YALI0_A03179g, YALI0_A03421g, YALI0_A03905g, YALI0_A03949g, YALI0_A04059g, YALI0_A04323g, YALI0_A04367g, YALI0_A04455g, YALI0_A04521g, YALI0_A04631g, YALI0_A05357g, YALI0_A05533g, YALI0_A05885g, YALI0_A05951g, YALI0_A05973g, YALI0_A06589g, YALI0_A07425g, YALI0_A07447g, YALI0_A07579g, YALI0_A07623g, YALI0_A07755g, YALI0_A08195g, YALI0_A08217g, YALI0_A08404g, YALI0_A08734g,
YALI0_A08800g, YALI0_A08998g, YALI0_A09196g, YALI0_A09284g, YALI0_A09680g, YALI0_A10120g, YALI0_A10571g, YALI0_A10967g, YALI0_A11473g, YALI0_A11561g, YALI0_A11605g, YALI0_A11781g, YALI0_A11803g, YALI0_A12683g, YALI0_A13233g, YALI0_A13497g, YALI0_A14234g, YALI0_A14256g, YALI0_A14905g, YALI0_A14927g, YALI0_A15059g, YALI0_A15081g, YALI0_A15103g, YALI0_A15147g, YALI0_A15400g,
YALI0_A15422g, YALI0_A15444g, YALI0_A15466g, YALI0_A15488g, YALI0_A16445g, YALI0_A16610g, YALI0_A16841g, YALI0_A17171g, YALI0_A17237g, YALI0_A17259g, YALI0_A17875g, YALI0_A17963g, YALI0_A18359g, YALI0_A18469g, YALI0_A18524g, YALI0_A18722g, YALI0_A19228g, YALI0_A19558g, YALI0_A19866g, YALI0_A20152g, YALI0_A20207g, YALI0_A20273g, YALI0_A20438g, YALI0_A20460g, YALI0_A20548g,
YALI0_A20944g, YALI0_A21120g, YALI0_A21131g, YALI0_A21153g, YALI0_A21175g, YALI0_B00132g, YALI0_B00154g, YALI0_B00220g, YALI0_B00374g, YALI0_B00638g, YALI0_B00660g, YALI0_B00726g, YALI0_B00748g, YALI0_B00814g, YALI0_B01100g, YALI0_B01298g, YALI0_B01408g, YALI0_B01672g, YALI0_B01716g, YALI0_B01771g, YALI0_B01826g, YALI0_B01914g, YALI0_B02024g, YALI0_B02090g, YALI0_B02112g,
YALI0_B02222g, YALI0_B02332g, YALI0_B02398g, YALI0_B02442g, YALI0_B02464g, YALI0_B03080g, YALI0_B03146g, YALI0_B03300g, YALI0_B04158g, YALI0_B04290g, YALI0_B04752g, YALI0_B05170g, YALI0_B05434g, YALI0_B06028g, YALI0_B06160g, YALI0_B06248g, YALI0_B06347g, YALI0_B06391g, YALI0_B06666g, YALI0_B06919g, YALI0_B06985g, YALI0_B07029g, YALI0_B07051g, YALI0_B07117g, YALI0_B07359g,
YALI0_B07535g, YALI0_B07755g, YALI0_B07898g, YALI0_B08030g, YALI0_B08052g, YALI0_B08426g, YALI0_B08448g, YALI0_B08558g, YALI0_B08800g, YALI0_B08965g, YALI0_B09009g, YALI0_B09163g, YALI0_B09581g, YALI0_B09867g, YALI0_B09955g, YALI0_B10131g, YALI0_B10175g, YALI0_B10384g, YALI0_B10450g, YALI0_B10626g, YALI0_B11660g, YALI0_B11748g, YALI0_B12386g, YALI0_B12606g, YALI0_B13046g,
YALI0_B13354g, YALI0_B13376g, YALI0_B13420g, YALI0_B13486g, YALI0_B13684g, YALI0_B13794g, YALI0_B13838g, YALI0_B14014g, YALI0_B14124g, YALI0_B14289g, YALI0_B14311g, YALI0_B14333g, YALI0_B14729g, YALI0_B15268g, YALI0_B15488g, YALI0_B15722g, YALI0_B15994g, YALI0_B16060g, YALI0_B16148g, YALI0_B16170g, YALI0_B16214g, YALI0_B16412g, YALI0_B16588g, YALI0_B16632g, YALI0_B16852g,
YALI0_B16962g, YALI0_B17050g, YALI0_B17138g, YALI0_B17160g, YALI0_B17556g, YALI0_B18084g, YALI0_B18216g, YALI0_B18260g, YALI0_B18524g, YALI0_B18744g, YALI0_B18788g, YALI0_B18876g, YALI0_B19008g, YALI0_B19030g, YALI0_B19228g, YALI0_B19316g, YALI0_B19360g, YALI0_B19448g, YALI0_B19712g, YALI0_B19756g, YALI0_B19998g, YALI0_B20284g, YALI0_B20328g, YALI0_B20350g, YALI0_B20526g,
YALI0_B20636g, YALI0_B20768g, YALI0_B20900g, YALI0_B20966g, YALI0_B21450g, YALI0_B21472g, YALI0_B21582g, YALI0_B21824g, YALI0_B21846g, YALI0_B21868g, YALI0_B21890g, YALI0_B22924g, YALI0_B22990g, YALI0_B23012g, YALI0_B23254g, YALI0_B23408g, YALI0_B23452g, YALI0_B23496g, YALI0_C00297g, YALI0_C00319g, YALI0_C00341g, YALI0_C00825g, YALI0_C00847g, YALI0_C01067g, YALI0_C01782g,
YALI0_C02057g, YALI0_C02519g, YALI0_C02563g, YALI0_C02827g, YALI0_C03025g, YALI0_C03542g, YALI0_C03586g, YALI0_C03828g, YALI0_C04026g, YALI0_C04048g, YALI0_C04323g, YALI0_C04389g, YALI0_C04477g, YALI0_C04499g, YALI0_C04565g, YALI0_C04730g, YALI0_C04906g, YALI0_C05236g, YALI0_C05258g, YALI0_C05511g, YALI0_C05687g, YALI0_C05709g, YALI0_C05731g, YALI0_C05885g, YALI0_C05907g,
YALI0_C06127g, YALI0_C06754g, YALI0_C07018g, YALI0_C07238g, YALI0_C07348g, YALI0_C07546g, YALI0_C07590g, YALI0_C07634g, YALI0_C07678g, YALI0_C07722g, YALI0_C07744g, YALI0_C08074g, YALI0_C08206g, YALI0_C08228g, YALI0_C08393g, YALI0_C08415g, YALI0_C08547g, YALI0_C08613g, YALI0_C09163g, YALI0_C09570g, YALI0_C10054g, YALI0_C10274g, YALI0_C10311g, YALI0_C10604g, YALI0_C11033g,
YALI0_C11209g, YALI0_C11627g, YALI0_C12122g, YALI0_C12595g, YALI0_C13574g, YALI0_C13992g, YALI0_C14036g, YALI0_C14168g, YALI0_C14498g, YALI0_C14520g, YALI0_C14586g, YALI0_C14630g, YALI0_C14718g, YALI0_C14872g, YALI0_C14938g, YALI0_C15004g, YALI0_C15230g, YALI0_C15532g, YALI0_C15576g, YALI0_C15917g, YALI0_C15939g, YALI0_C16005g, YALI0_C16148g, YALI0_C16522g, YALI0_C17061g,
YALI0_C17105g, YALI0_C17545g, YALI0_C18029g, YALI0_C18095g, YALI0_C18263g, YALI0_C18293g, YALI0_C18481g, YALI0_C19360g, YALI0_C19558g, YALI0_C19580g, YALI0_C19646g, YALI0_C19822g, YALI0_C19987g, YALI0_C20060g, YALI0_C20066g, YALI0_C20251g, YALI0_C20273g, YALI0_C20295g, YALI0_C20361g, YALI0_C20427g, YALI0_C20625g, YALI0_C20647g, YALI0_C20669g, YALI0_C20713g, YALI0_C20801g,
YALI0_C20955g, YALI0_C20977g, YALI0_C21021g, YALI0_C21252g, YALI0_C21274g, YALI0_C21604g, YALI0_C21912g, YALI0_C21978g, YALI0_C22121g, YALI0_C22143g, YALI0_C22594g, YALI0_C22616g, YALI0_C22836g, YALI0_C22924g, YALI0_C22968g, YALI0_C23224g, YALI0_C23254g, YALI0_C23452g, YALI0_C23474g, YALI0_C23518g, YALI0_C23705g, YALI0_C23815g, YALI0_D00154g, YALI0_D00176g, YALI0_D00198g,
YALI0_D00407g, YALI0_D00495g, YALI0_D00671g, YALI0_D00781g, YALI0_D00869g, YALI0_D00913g, YALI0_D01001g, YALI0_D01243g, YALI0_D01716g, YALI0_D01738g, YALI0_D02079g, YALI0_D02189g, YALI0_D02453g, YALI0_D02695g, YALI0_D03245g, YALI0_D03597g, YALI0_D04070g, YALI0_D04356g, YALI0_D05041g, YALI0_D05181g, YALI0_D05203g, YALI0_D05621g, YALI0_D05863g, YALI0_D06017g, YALI0_D06149g,
YALI0_D06369g, YALI0_D06391g, YALI0_D06479g, YALI0_D06710g, YALI0_D06732g, YALI0_D06930g, YALI0_D07062g, YALI0_D07546g, YALI0_D07766g, YALI0_D07788g, YALI0_D07832g, YALI0_D07942g, YALI0_D08052g, YALI0_D08206g, YALI0_D08360g, YALI0_D08382g, YALI0_D08800g, YALI0_D09295g, YALI0_D09493g, YALI0_D10417g, YALI0_D10483g, YALI0_D10901g, YALI0_D11110g, YALI0_D11286g, YALI0_D11484g,
YALI0_D11616g, YALI0_D11924g, YALI0_D12100g, YALI0_D12276g, YALI0_D12474g, YALI0_D13090g, YALI0_D13156g, YALI0_D13530g, YALI0_D13574g, YALI0_D14300g, YALI0_D14872g, YALI0_D15026g, YALI0_D15136g, YALI0_D15422g, YALI0_D15664g, YALI0_D15686g, YALI0_D16137g, YALI0_D16247g, YALI0_D16907g, YALI0_D17270g, YALI0_D17292g, YALI0_D17314g, YALI0_D17578g, YALI0_D17600g, YALI0_D17622g,
YALI0_D17644g, YALI0_D17754g, YALI0_D17776g, YALI0_D18084g, YALI0_D18480g, YALI0_D18722g, YALI0_D18832g, YALI0_D19052g, YALI0_D19316g, YALI0_D19338g, YALI0_D19448g, YALI0_D19602g, YALI0_D19646g, YALI0_D20064g, YALI0_D20174g, YALI0_D20196g, YALI0_D20306g, YALI0_D21076g, YALI0_D21098g, YALI0_D22088g, YALI0_D22462g, YALI0_D22869g, YALI0_D23265g, YALI0_D23771g, YALI0_D23837g,
YALI0_D23859g, YALI0_D24211g, YALI0_D24277g, YALI0_D24321g, YALI0_D24475g, YALI0_D24563g, YALI0_D24651g, YALI0_D24728g, YALI0_D25256g, YALI0_D25322g, YALI0_D25366g, YALI0_D25498g, YALI0_D25520g, YALI0_D25630g, YALI0_D25806g, YALI0_D26323g, YALI0_D26345g, YALI0_D26389g, YALI0_D26444g, YALI0_D26488g, YALI0_E00308g, YALI0_E00528g, YALI0_E00704g, YALI0_E01364g, YALI0_E01694g,
YALI0_E02112g, YALI0_E02266g, YALI0_E03058g, YALI0_E03300g, YALI0_E03476g, YALI0_E03938g, YALI0_E04048g, YALI0_E04246g, YALI0_E04466g, YALI0_E04488g, YALI0_E04510g, YALI0_E04961g, YALI0_E05313g, YALI0_E05577g, YALI0_E05819g, YALI0_E05951g, YALI0_E06061g, YALI0_E06105g, YALI0_E06545g, YALI0_E06567g, YALI0_E06743g, YALI0_E07557g, YALI0_E07766g, YALI0_E07986g, YALI0_E08074g,
YALI0_E08250g, YALI0_E08360g, YALI0_E08756g, YALI0_E08932g, YALI0_E08954g, YALI0_E08969g, YALI0_E09218g, YALI0_E09262g, YALI0_E09669g, YALI0_E09867g, YALI0_E09999g, YALI0_E10197g, YALI0_E10219g, YALI0_E10505g, YALI0_E10527g, YALI0_E10593g, YALI0_E10659g, YALI0_E11209g, YALI0_E11330g, YALI0_E11407g, YALI0_E11429g, YALI0_E11473g, YALI0_E11495g, YALI0_E11583g, YALI0_E11627g,
YALI0_E11649g, YALI0_E12309g, YALI0_E12639g, YALI0_E12947g, YALI0_E13728g, YALI0_E13860g, YALI0_E14256g, YALI0_E14509g, YALI0_E14619g, YALI0_E14817g, YALI0_E15147g, YALI0_E15840g, YALI0_E16016g, YALI0_E16258g, YALI0_E16390g, YALI0_E16797g, YALI0_E16863g, YALI0_E16885g, YALI0_E17083g, YALI0_E17171g, YALI0_E17479g, YALI0_E17611g, YALI0_E17655g, YALI0_E17677g, YALI0_E18007g,
YALI0_E18095g, YALI0_E18161g, YALI0_E18502g, YALI0_E18700g, YALI0_E18722g, YALI0_E19294g, YALI0_E19404g, YALI0_E19448g, YALI0_E19899g, YALI0_E19921g, YALI0_E20185g, YALI0_E20229g, YALI0_E20427g, YALI0_E20713g, YALI0_E20823g, YALI0_E20911g, YALI0_E20999g, YALI0_E21241g, YALI0_E21505g, YALI0_E21527g, YALI0_E22132g, YALI0_E22396g, YALI0_E22484g, YALI0_E22506g, YALI0_E22902g,
YALI0_E23023g, YALI0_E23452g, YALI0_E23540g, YALI0_E23650g, YALI0_E23716g, YALI0_E23859g, YALI0_E23925g, YALI0_E24541g, YALI0_E24585g, YALI0_E24717g, YALI0_E24783g, YALI0_E25201g, YALI0_E25223g, YALI0_E25443g, YALI0_E25872g, YALI0_E25894g, YALI0_E25982g, YALI0_E26719g, YALI0_E27115g, YALI0_E27137g, YALI0_E27588g, YALI0_E27984g, YALI0_E28006g, YALI0_E28314g, YALI0_E28548g,
YALI0_E28578g, YALI0_E28600g, YALI0_E28787g, YALI0_E28831g, YALI0_E28853g, YALI0_E28875g, YALI0_E29381g, YALI0_E29733g, YALI0_E29777g, YALI0_E29953g, YALI0_E30261g, YALI0_E30305g, YALI0_E30767g, YALI0_E30833g, YALI0_E30855g, YALI0_E31108g, YALI0_E31130g, YALI0_E31537g, YALI0_E31551g, YALI0_E31559g, YALI0_E31581g, YALI0_E31793g, YALI0_E31933g, YALI0_E32351g, YALI0_E32769g,
YALI0_E32835g, YALI0_E33209g, YALI0_E33385g, YALI0_E33407g, YALI0_E33583g, YALI0_E33605g, YALI0_E34221g, YALI0_E34881g, YALI0_E34947g, YALI0_E35156g, YALI0_E35200g, YALI0_F00440g, YALI0_F00462g, YALI0_F00946g, YALI0_F00990g, YALI0_F01320g, YALI0_F01518g, YALI0_F01947g, YALI0_F01991g, YALI0_F02013g, YALI0_F02211g, YALI0_F02717g, YALI0_F02739g, YALI0_F03025g, YALI0_F03619g,
YALI0_F03630g, YALI0_F03663g, YALI0_F03685g, YALI0_F03707g, YALI0_F03729g, YALI0_F03751g, YALI0_F03927g, YALI0_F04290g, YALI0_F04312g, YALI0_F04444g, YALI0_F04796g, YALI0_F04972g, YALI0_F05192g, YALI0_F05412g, YALI0_F05434g, YALI0_F05720g, YALI0_F05940g, YALI0_F06974g, YALI0_F07106g, YALI0_F07128g, YALI0_F07194g, YALI0_F07359g, YALI0_F07535g, YALI0_F07887g, YALI0_F08063g,
YALI0_F08217g, YALI0_F08283g, YALI0_F08525g, YALI0_F08789g, YALI0_F09163g, YALI0_F09812g, YALI0_F09944g, YALI0_F09988g, YALI0_F10175g, YALI0_F10373g, YALI0_F10461g, YALI0_F10549g, YALI0_F11429g, YALI0_F11539g, YALI0_F11616g, YALI0_F11781g, YALI0_F11803g, YALI0_F11825g, YALI0_F12089g, YALI0_F12529g, YALI0_F12925g, YALI0_F13013g, YALI0_F13101g, YALI0_F13189g, YALI0_F13849g,
YALI0_F13959g, YALI0_F15037g, YALI0_F15235g, YALI0_F15323g, YALI0_F15609g, YALI0_F15653g, YALI0_F15917g, YALI0_F16093g, YALI0_F16401g, YALI0_F16423g, YALI0_F16489g, YALI0_F16687g, YALI0_F17292g, YALI0_F17622g, YALI0_F17732g, YALI0_F17996g, YALI0_F18018g, YALI0_F18326g, YALI0_F18678g, YALI0_F18744g, YALI0_F18876g, YALI0_F19316g, YALI0_F19536g, YALI0_F19712g, YALI0_F19822g,
YALI0_F19844g, YALI0_F19888g, YALI0_F20152g, YALI0_F20174g, YALI0_F21131g, YALI0_F21384g, YALI0_F21406g, YALI0_F21428g, YALI0_F21549g, YALI0_F22121g, YALI0_F22319g, YALI0_F22517g, YALI0_F22825g, YALI0_F23067g, YALI0_F23265g, YALI0_F24035g, YALI0_F24167g, YALI0_F24981g, YALI0_F25003g, YALI0_F25113g, YALI0_F25333g, YALI0_F25553g, YALI0_F25575g, YALI0_F25597g, YALI0_F25729g,
YALI0_F25751g, YALI0_F25773g, YALI0_F25993g, YALI0_F26015g, YALI0_F26103g, YALI0_F26213g, YALI0_F26367g, YALI0_F26609g, YALI0_F26983g, YALI0_F27005g, YALI0_F28017g, YALI0_F28127g, YALI0_F28193g, YALI0_F28325g, YALI0_F28523g, YALI0_F28677g, YALI0_F28765g, YALI0_F29139g, YALI0_F29623g, YALI0_F29711g, YALI0_F29821g, YALI0_F30437g, YALI0_F30547g, YALI0_F30569g, YALI0_F30591g,
YALI0_F30789g, YALI0_F30811g, YALI0_F30833g, YALI0_F30965g, YALI0_F30987g, YALI0_F31163g, YALI0_F31339g, YALI0_F31537g, YALI0_F31581g, YALI0_F31845g

RNA-seq - wt vs TF mutant (indirect evidence; PMID 29055818). Strain ACA-DC 50109. Condition: Cells grown in lipid production medium (5% glucose, 0.05% yeast extract, 0.05% casein, 0.7% KH2PO4, 0.25% Na2HPO4, 0.15% MgSO4.7H2O, 0.015% CaCl2, 0.015% FeCl3.6H2O, 0.002% ZnSO4.7H2O and 0.006% MnSO4.H2O) at 28.C for 60 h. Genes negatively regulated (748):
YALI0_A00506g, YALI0_A00660g, YALI0_A00682g, YALI0_A00979g, YALI0_A01001g, YALI0_A01023g, YALI0_A01452g, YALI0_A01848g, YALI0_A02288g, YALI0_A02310g, YALI0_A02585g, YALI0_A02915g, YALI0_A03817g, YALI0_A04697g, YALI0_A04873g, YALI0_A05379g, YALI0_A06743g, YALI0_A06765g, YALI0_A06974g, YALI0_A07018g, YALI0_A07689g, YALI0_A08041g, YALI0_A08063g, YALI0_A08261g, YALI0_A08360g,
YALI0_A09559g, YALI0_A09856g, YALI0_A10230g, YALI0_A10318g, YALI0_A10615g, YALI0_A10659g, YALI0_A10813g, YALI0_A11077g, YALI0_A11869g, YALI0_A12023g, YALI0_A12177g, YALI0_A13585g, YALI0_A14454g, YALI0_A14784g, YALI0_A14806g, YALI0_A15554g, YALI0_A16379g, YALI0_A17468g, YALI0_A17578g, YALI0_A17776g, YALI0_A17853g, YALI0_A18029g, YALI0_A18062g, YALI0_A18183g, YALI0_A18315g,
YALI0_A18403g, YALI0_A18810g, YALI0_A18898g, YALI0_A19008g, YALI0_A19426g, YALI0_A19624g, YALI0_A19668g, YALI0_A19690g, YALI0_A19844g, YALI0_A19910g, YALI0_A20086g, YALI0_A20636g, YALI0_A20702g, YALI0_A20790g, YALI0_A21241g, YALI0_A21285g, YALI0_A21307g, YALI0_A21373g, YALI0_B00198g, YALI0_B01320g, YALI0_B01386g, YALI0_B01804g, YALI0_B01848g, YALI0_B02002g, YALI0_B02178g,
YALI0_B02376g, YALI0_B02544g, YALI0_B02574g, YALI0_B02728g, YALI0_B02992g, YALI0_B03102g, YALI0_B03344g, YALI0_B03564g, YALI0_B03630g, YALI0_B03982g, YALI0_B04202g, YALI0_B04356g, YALI0_B04488g, YALI0_B04510g, YALI0_B04796g, YALI0_B05126g, YALI0_B05302g, YALI0_B05346g, YALI0_B05654g, YALI0_B05676g, YALI0_B05918g, YALI0_B06512g, YALI0_B06688g, YALI0_B07183g, YALI0_B08140g,
YALI0_B08272g, YALI0_B08536g, YALI0_B08899g, YALI0_B08921g, YALI0_B09273g, YALI0_B09471g, YALI0_B09537g, YALI0_B09625g, YALI0_B09647g, YALI0_B09991g, YALI0_B10109g, YALI0_B10153g, YALI0_B10241g, YALI0_B10604g, YALI0_B10714g, YALI0_B10802g, YALI0_B11154g, YALI0_B11418g, YALI0_B11506g, YALI0_B12298g, YALI0_B12342g, YALI0_B12364g, YALI0_B12408g, YALI0_B12430g, YALI0_B13618g,
YALI0_B13640g, YALI0_B13948g, YALI0_B14201g, YALI0_B14509g, YALI0_B14641g, YALI0_B14795g, YALI0_B14817g, YALI0_B14927g, YALI0_B14949g, YALI0_B15510g, YALI0_B15576g, YALI0_B15818g, YALI0_B16016g, YALI0_B16038g, YALI0_B16126g, YALI0_B16522g, YALI0_B16808g, YALI0_B17006g, YALI0_B17402g, YALI0_B17468g, YALI0_B17534g, YALI0_B17688g, YALI0_B17930g, YALI0_B18502g, YALI0_B18986g,
YALI0_B19184g, YALI0_B19338g, YALI0_B19382g, YALI0_B19800g, YALI0_B20108g, YALI0_B20482g, YALI0_B20790g, YALI0_B20834g, YALI0_B21098g, YALI0_B21527g, YALI0_B22176g, YALI0_B22198g, YALI0_B22484g, YALI0_B22506g, YALI0_B23100g, YALI0_B23144g, YALI0_B23298g, YALI0_B23430g, YALI0_C00187g, YALI0_C00209g, YALI0_C00363g, YALI0_C00385g, YALI0_C00429g, YALI0_C00451g, YALI0_C00649g,
YALI0_C00671g, YALI0_C01133g, YALI0_C01177g, YALI0_C01221g, YALI0_C01397g, YALI0_C01411g, YALI0_C01419g, YALI0_C01507g, YALI0_C01573g, YALI0_C01716g, YALI0_C01925g, YALI0_C02409g, YALI0_C02849g, YALI0_C02981g, YALI0_C03443g, YALI0_C03465g, YALI0_C03894g, YALI0_C04158g, YALI0_C04180g, YALI0_C04433g, YALI0_C04455g, YALI0_C04884g, YALI0_C05324g, YALI0_C05929g, YALI0_C05951g,
YALI0_C05973g, YALI0_C06083g, YALI0_C06171g, YALI0_C06193g, YALI0_C06237g, YALI0_C06347g, YALI0_C06369g, YALI0_C06490g, YALI0_C06534g, YALI0_C06600g, YALI0_C06798g, YALI0_C06952g, YALI0_C07612g, YALI0_C08140g, YALI0_C08679g, YALI0_C08833g, YALI0_C09232g, YALI0_C09460g, YALI0_C09735g, YALI0_C09904g, YALI0_C09933g, YALI0_C10010g, YALI0_C10208g, YALI0_C10230g, YALI0_C10714g,
YALI0_C10736g, YALI0_C10780g, YALI0_C10901g, YALI0_C11077g, YALI0_C11165g, YALI0_C11341g, YALI0_C11781g, YALI0_C11803g, YALI0_C11946g, YALI0_C11968g, YALI0_C12034g, YALI0_C12166g, YALI0_C12188g, YALI0_C12232g, YALI0_C12276g, YALI0_C12518g, YALI0_C12947g, YALI0_C13178g, YALI0_C13244g, YALI0_C13750g, YALI0_C13926g, YALI0_C14190g, YALI0_C14410g, YALI0_C14696g, YALI0_C14784g,
YALI0_C15114g, YALI0_C15466g, YALI0_C15741g, YALI0_C16203g, YALI0_C16346g, YALI0_C16434g, YALI0_C16665g, YALI0_C16731g, YALI0_C16995g, YALI0_C17237g, YALI0_C17369g, YALI0_C17897g, YALI0_C18359g, YALI0_C18425g, YALI0_C18469g, YALI0_C19239g, YALI0_C19382g, YALI0_C19624g, YALI0_C19800g, YALI0_C20097g, YALI0_C20141g, YALI0_C21186g, YALI0_C21340g, YALI0_C21362g, YALI0_C21934g,
YALI0_C22719g, YALI0_C22770g, YALI0_C22792g, YALI0_C23078g, YALI0_C23276g, YALI0_C23379g, YALI0_C23408g, YALI0_C23617g, YALI0_C23859g, YALI0_C24189g, YALI0_C24354g, YALI0_D00319g, YALI0_D00451g, YALI0_D01287g, YALI0_D01573g, YALI0_D01760g, YALI0_D01914g, YALI0_D01980g, YALI0_D02024g, YALI0_D02233g, YALI0_D02585g, YALI0_D02739g, YALI0_D03113g, YALI0_D03480g, YALI0_D03663g,
YALI0_D04180g, YALI0_D04268g, YALI0_D04444g, YALI0_D04466g, YALI0_D04554g, YALI0_D04851g, YALI0_D04873g, YALI0_D05093g, YALI0_D05137g, YALI0_D05379g, YALI0_D05401g, YALI0_D05467g, YALI0_D05533g, YALI0_D05775g, YALI0_D06171g, YALI0_D06325g, YALI0_D06688g, YALI0_D06864g, YALI0_D06886g, YALI0_D06952g, YALI0_D07535g, YALI0_D07634g, YALI0_D08118g, YALI0_D08140g, YALI0_D08316g,
YALI0_D08536g, YALI0_D08602g, YALI0_D08624g, YALI0_D08778g, YALI0_D08822g, YALI0_D08932g, YALI0_D09669g, YALI0_D09889g, YALI0_D09933g, YALI0_D09955g, YALI0_D10109g, YALI0_D10131g, YALI0_D10153g, YALI0_D10175g, YALI0_D10571g, YALI0_D10923g, YALI0_D11198g, YALI0_D11308g, YALI0_D11374g, YALI0_D12364g, YALI0_D12496g, YALI0_D12540g, YALI0_D12661g, YALI0_D12705g, YALI0_D12727g,
YALI0_D12969g, YALI0_D13618g, YALI0_D14322g, YALI0_D14498g, YALI0_D14762g, YALI0_D15114g, YALI0_D15466g, YALI0_D15554g, YALI0_D15862g, YALI0_D16335g, YALI0_D16357g, YALI0_D16445g, YALI0_D16489g, YALI0_D16775g, YALI0_D18106g, YALI0_D18634g, YALI0_D18678g, YALI0_D18898g, YALI0_D18964g, YALI0_D19206g, YALI0_D19558g, YALI0_D20438g, YALI0_D20482g, YALI0_D20548g, YALI0_D20636g,
YALI0_D20878g, YALI0_D21230g, YALI0_D22022g, YALI0_D22396g, YALI0_D22638g, YALI0_D22803g, YALI0_D22825g, YALI0_D23177g, YALI0_D23397g, YALI0_D23727g, YALI0_D23925g, YALI0_D24123g, YALI0_D24365g, YALI0_D24431g, YALI0_D24816g, YALI0_D24992g, YALI0_D25014g, YALI0_D25124g, YALI0_D25652g, YALI0_D25674g, YALI0_D25894g, YALI0_D26279g, YALI0_D26752g, YALI0_D26818g, YALI0_D26950g,
YALI0_D27060g, YALI0_D27236g, YALI0_D27346g, YALI0_E00264g, YALI0_E00462g, YALI0_E00638g, YALI0_E00748g, YALI0_E00836g, YALI0_E00924g, YALI0_E01034g, YALI0_E01056g, YALI0_E01144g, YALI0_E01210g, YALI0_E01408g, YALI0_E01430g, YALI0_E01540g, YALI0_E01562g, YALI0_E01980g, YALI0_E02024g, YALI0_E03102g, YALI0_E03718g, YALI0_E03850g, YALI0_E04400g, YALI0_E04532g, YALI0_E04719g,
YALI0_E04807g, YALI0_E05423g, YALI0_E05467g, YALI0_E05511g, YALI0_E05665g, YALI0_E05753g, YALI0_E06369g, YALI0_E06589g, YALI0_E06919g, YALI0_E07205g, YALI0_E07271g, YALI0_E07293g, YALI0_E07381g, YALI0_E07623g, YALI0_E07942g, YALI0_E07964g, YALI0_E08844g, YALI0_E09108g, YALI0_E09471g, YALI0_E09581g, YALI0_E09603g, YALI0_E09625g, YALI0_E09757g, YALI0_E09801g, YALI0_E10065g,
YALI0_E10144g, YALI0_E10483g, YALI0_E10571g, YALI0_E10879g, YALI0_E11077g, YALI0_E11143g, YALI0_E11451g, YALI0_E11825g, YALI0_E11847g, YALI0_E11869g, YALI0_E12001g, YALI0_E12045g, YALI0_E12331g, YALI0_E12463g, YALI0_E12683g, YALI0_E13574g, YALI0_E13596g, YALI0_E13882g, YALI0_E14707g, YALI0_E14839g, YALI0_E15290g, YALI0_E15510g, YALI0_E15554g, YALI0_E15906g, YALI0_E16346g,
YALI0_E16368g, YALI0_E16753g, YALI0_E16841g, YALI0_E16929g, YALI0_E17325g, YALI0_E17347g, YALI0_E17633g, YALI0_E17743g, YALI0_E17897g, YALI0_E17941g, YALI0_E18194g, YALI0_E18414g, YALI0_E18634g, YALI0_E18788g, YALI0_E19008g, YALI0_E19184g, YALI0_E19250g, YALI0_E19272g, YALI0_E19558g, YALI0_E19723g, YALI0_E19745g, YALI0_E19811g, YALI0_E19965g, YALI0_E20141g, YALI0_E20163g,
YALI0_E20207g, YALI0_E20449g, YALI0_E20471g, YALI0_E20603g, YALI0_E20625g, YALI0_E20647g, YALI0_E20691g, YALI0_E20757g, YALI0_E20933g, YALI0_E21021g, YALI0_E21087g, YALI0_E21131g, YALI0_E21175g, YALI0_E21307g, YALI0_E21549g, YALI0_E21758g, YALI0_E21802g, YALI0_E22198g, YALI0_E22286g, YALI0_E22418g, YALI0_E22440g, YALI0_E22803g, YALI0_E22847g, YALI0_E23045g, YALI0_E23177g,
YALI0_E23287g, YALI0_E23474g, YALI0_E23628g, YALI0_E23826g, YALI0_E23969g, YALI0_E23991g, YALI0_E24167g, YALI0_E24343g, YALI0_E24365g, YALI0_E24453g, YALI0_E24629g, YALI0_E24673g, YALI0_E25179g, YALI0_E25762g, YALI0_E25960g, YALI0_E26004g, YALI0_E26125g, YALI0_E26477g, YALI0_E26917g, YALI0_E27434g, YALI0_E27874g, YALI0_E27896g, YALI0_E27962g, YALI0_E28259g, YALI0_E28446g,
